# (R)-2-Aza-beta-tyrosine
KEGG compound C21326

[Properties]
Formula: C8H10N2O3
Exact mass: 182.0691
Mol weight: 182.18

[Reactions]
Azatyrosine <=> (R)-2-Aza-beta-tyrosine (R11391, EC 5.4.3.-)
ATP + (R)-2-Aza-beta-tyrosine + Peptidyl-carrier protein <=> AMP + Diphosphate + (R)-2-Aza-beta-tyrosyl-[pcp] (R11392, EC 6.2.1.-)

[Pathways]
Biosynthesis of enediyne antibiotics (map01059)
Metabolic pathways (map01100)
Biosynthesis of secondary metabolites (map01110)

[Modules]
Kedarcidin 2-aza-3-chloro-beta-tyrosine moiety biosynthesis, azatyrosine => 2-aza-3-chloro-beta-tyrosyl-PCP (M00832)

[Cross-references]
PubChem: 319902573
ChEBI: 181407
